Pyrimidine Metabolism (SMP0000046, PW000160)

Organism: Homo sapiens
Category: Metabolite Pathway / Metabolic

Reactions and transport
1. Uridine 5'-diphosphate + Water => Phosphate + Uridine 5'-monophosphate; catalysed by Soluble calcium-activated nucleotidase 1 (CANT1); EC 3.6.1.6; in Cytosol
2. Adenosine triphosphate + Uridine 5'-monophosphate => Adenosine diphosphate + Uridine 5'-diphosphate; catalysed by UMP-CMP kinase 2, mitochondrial (CMPK2); in Cytosol
3. Uridine 5'-monophosphate + Water => Phosphate + Uridine; catalysed by Cytosolic purine 5'-nucleotidase (NT5C2); EC 3.1.3.5; in Cytosol
4. Phosphate + Uridine => Uracil + Ribose 1-phosphate; catalysed by Uridine phosphorylase 2 (UPP2); EC 2.4.2.3; in Cytosol
5. Uracil + NADP => Dihydrouracil + NADPH; catalysed by Dihydropyrimidine dehydrogenase [NADP(+)] (DPYD); EC 1.3.1.2; in Cytosol
6. Dihydrouracil + Water => Ureidopropionic acid; catalysed by Dihydropyrimidinase (DPYS); EC 3.5.2.2; in Cytosol
7. Ureidopropionic acid + Water => Ammonia + β-Alanine + Carbon dioxide; catalysed by Beta-ureidopropionase (UPB1); EC 3.5.1.6; in Cytosol
8. Adenosine triphosphate + Uridine => Adenosine diphosphate + Uridine 5'-monophosphate; catalysed by Uridine-cytidine kinase-like 1 (UCKL1); EC 2.7.1.48; in Cytosol
9. Adenosine diphosphate + Uridine 5'-diphosphate => Uridine triphosphate + 3'-AMP; catalysed by GTP:AMP phosphotransferase, mitochondrial (AK3); EC 2.7.4.10; in Cytosol
10. Adenosine diphosphate + Uridine triphosphate <=> Adenosine triphosphate + Uridine 5'-diphosphate; catalysed by Nucleoside diphosphate kinase 6 (NME6); EC 2.7.4.6; in Cytosol
11. Adenosine triphosphate + Uridine triphosphate => Phosphate + Adenosine diphosphate + dCTP + Cytidine triphosphate; catalysed by CTP synthase 1 (CTPS1); EC 6.3.4.2; in Cytosol
12. Uridine triphosphate + Water => Pyrophosphate + Uridine 5'-monophosphate; catalysed by Inosine triphosphate pyrophosphatase (ITPA); EC 3.6.1.19; in Cytosol
13. Uridine triphosphate + Water => Phosphoric acid + Uridine 5'-diphosphate; catalysed by Soluble calcium-activated nucleotidase 1 (CANT1); EC 3.6.1.6; in Cytosol
14. L-Glutamine + 2 Adenosine triphosphate + Hydrogen carbonate + Water => Carbamoyl phosphate + Phosphate + 2 Adenosine diphosphate; catalysed by CAD protein (CAD); in Cytosol
15. Carbamoyl phosphate => Ureidosuccinic acid; catalysed by CAD protein (CAD); in Cytosol
16. Ureidosuccinic acid => L-Dihydroorotic acid; catalysed by CAD protein (CAD); in Cytosol
17. Quinone + L-Dihydroorotic acid => quinol + Orotic acid; catalysed by Dihydroorotate dehydrogenase (quinone), mitochondrial (DHODH); EC 1.3.5.2; in Cytosol
18. Phosphoribosyl pyrophosphate + Orotic acid <=> Orotidylic acid; catalysed by Uridine monophosphate synthetase isoform A; in Cytosol
19. Orotidylic acid => Uridine 5'-monophosphate; catalysed by Uridine monophosphate synthetase isoform A; in Cytosol
20. Cytidine monophosphate + Water => Phosphoric acid + Cytidine; catalysed by Cytosolic purine 5'-nucleotidase (NT5C2); EC 3.1.3.5; in Cytosol
21. Cytidine + Water => Ammonia + Uridine; catalysed by Guanine deaminase (GDA); EC 3.5.4.3; in Cytosol
22. Adenosine diphosphate + Cytidine triphosphate <=> Adenosine triphosphate + CDP; catalysed by Nucleoside diphosphate kinase 6 (NME6); EC 2.7.4.6; in Cytosol
23. thioredoxin disulfide + CDP + Water => dCDP + thioredoxin; catalysed by Ribonucleoside-diphosphate reductase large subunit (RRM2, RRM2B); EC 1.17.4.1; in Cytosol
24. Adenosine triphosphate + dCDP => dCTP + Adenosine diphosphate; catalysed by Nucleoside diphosphate kinase 6 (NME6); EC 2.7.4.6; in Cytosol
25. Adenosine diphosphate + CDP <=> Adenosine triphosphate + Cytidine monophosphate; catalysed by UMP-CMP kinase 2, mitochondrial (CMPK2); in Cytosol
26. CDP + Water => Phosphate + Cytidine monophosphate; catalysed by Soluble calcium-activated nucleotidase 1 (CANT1); EC 3.6.1.6; in Cytosol
27. Cytidine triphosphate + Water => Phosphate + CDP; catalysed by Soluble calcium-activated nucleotidase 1 (CANT1); EC 3.6.1.6; in Cytosol
28. Uridine 5'-diphosphate + Thioredoxin disulfide + Water => dUDP + Thioredoxin; catalysed by Ribonucleoside-diphosphate reductase large subunit (RRM2, RRM2B); EC 1.17.4.1; in Cytosol
29. Deoxyuridine triphosphate + Water => Phosphate + dUMP; catalysed by Deoxyuridine 5'-triphosphate nucleotidohydrolase, mitochondrial (DUT); EC 3.6.1.23; in Cytosol
30. Adenosine triphosphate + dUMP <=> Adenosine diphosphate + dUDP; catalysed by Thymidylate synthase (TYMS); EC 2.1.1.45; in Cytosol
31. 5,10-Methylene-THF + dUMP => 5-Thymidylic acid + Dihydrofolic acid; catalysed by Thymidylate synthase (TYMS); EC 2.1.1.45; in Cytosol
32. 5-Thymidylic acid + Water => Phosphate + Thymidine; catalysed by Cytosolic purine 5'-nucleotidase (NT5C2); EC 3.1.3.5; in Cytosol
33. Phosphate + Thymidine => Deoxyribose 1-phosphate + Thymine; catalysed by Thymidine phosphorylase (TYMP); EC 2.4.2.4; in Cytosol
34. Thymine + NADP => Dihydrothymine + NADPH; catalysed by Dihydropyrimidine dehydrogenase [NADP(+)] (DPYD); EC 1.3.1.2; in Cytosol
35. Dihydrothymine + Water => Ureidoisobutyric acid; catalysed by Dihydropyrimidinase (DPYS); EC 3.5.2.2; in Cytosol
36. Ureidoisobutyric acid + Water => Ureidoisobutyric acid + Ammonia + Carbon dioxide; catalysed by Beta-ureidopropionase (UPB1); EC 3.5.1.6; in Cytosol
37. Ureidoisobutyric acid + Water => Ammonia + 3-Aminoisobutanoic acid + Carbon dioxide; catalysed by Beta-ureidopropionase (UPB1); EC 3.5.1.6; in Cytosol
38. Adenosine triphosphate + Thymidine => 5-Thymidylic acid + Adenosine diphosphate; catalysed by Thymidine kinase, cytosolic (TK1); EC 2.7.1.21; in Cytosol
39. 5-Thymidylic acid + Adenosine triphosphate <=> Adenosine diphosphate + dTDP; catalysed by Thymidylate synthase (TYMS); EC 2.1.1.45; in Cytosol
40. dTDP + Water => Phosphate + 5-Thymidylic acid; catalysed by Soluble calcium-activated nucleotidase 1 (CANT1); EC 3.6.1.6; in Cytosol
41. Adenosine triphosphate + dTDP <=> Thymidine 5'-triphosphate + Adenosine diphosphate; catalysed by Nucleoside diphosphate kinase 6 (NME6); EC 2.7.4.6; in Cytosol
42. Thymidine 5'-triphosphate + Water => Phosphate + dTDP; catalysed by Soluble calcium-activated nucleotidase 1 (CANT1); EC 3.6.1.6; in Cytosol
43. Adenosine diphosphate + Deoxyuridine triphosphate => Adenosine triphosphate + dUDP; catalysed by Nucleoside diphosphate kinase 6 (NME6); EC 2.7.4.6; in Cytosol
44. Deoxycytidine + Water => Ammonia + Deoxyuridine; catalysed by Cytidine deaminase (CDA); EC 3.5.4.5; in Cytosol
45. Phosphate + Deoxyuridine => Deoxyribose 1-phosphate + Uracil; catalysed by Thymidine phosphorylase (TYMP); EC 2.4.2.4; in Cytosol
46. Adenosine triphosphate + Deoxyuridine => Adenosine diphosphate + dUMP; catalysed by Thymidine kinase, cytosolic (TK1); EC 2.7.1.21; in Cytosol
47. dCMP + Water => Phosphate + Deoxycytidine; catalysed by Cytosolic purine 5'-nucleotidase (NT5C2); EC 3.1.3.5; in Cytosol
48. Adenosine triphosphate + Deoxycytidine => Adenosine diphosphate + dCMP; catalysed by Uridine-cytidine kinase-like 1 (UCKL1); EC 2.7.1.48; in Cytosol
49. Adenosine triphosphate + dCMP => Adenosine diphosphate + dCDP; catalysed by UMP-CMP kinase 2, mitochondrial (CMPK2); in Cytosol
50. dCMP + Water => Ammonia + dUMP; catalysed by Deoxycytidylate deaminase (DCTD); EC 3.5.4.12; in Cytosol

Linked pathways
DNA reaction via Cytidine triphosphate, Uridine 5'-diphosphate, Uridine triphosphate, CDP; RNA reaction via Thymidine 5'-triphosphate, dCTP; Glutamate Metabolism (SMP0000072) via L-Glutamine; Valine, Leucine, and Isoleucine Degradation (SMP0000032) via 3-Aminoisobutanoic acid; Pentose Phosphate Pathway (SMP0000031) via Phosphoribosyl pyrophosphate; Alanine Metabolism (SMP0000055) via β-Alanine; Urea Cycle (SMP0000059) via Carbamoyl phosphate

Proteins
Dihydroorotate dehydrogenase (quinone), mitochondrial (DHODH, Q02127); Ribonucleoside-diphosphate reductase subunit M2 (RRM2, P31350); Nucleoside diphosphate kinase 6 (NME6, O75414); GTP:AMP phosphotransferase, mitochondrial (AK3, Q9UIJ7); Beta-ureidopropionase (UPB1, Q9UBR1); Dihydropyrimidinase (DPYS, Q14117); UMP-CMP kinase 2, mitochondrial (CMPK2, Q5EBM0); Uridine-cytidine kinase-like 1 (UCKL1, Q9NWZ5); Ribonucleoside-diphosphate reductase subunit M2 B (RRM2B, Q7LG56); CAD protein (CAD, P27708); Cytosolic purine 5'-nucleotidase (NT5C2, P49902); Thymidine kinase, cytosolic (TK1, P04183); Thymidine phosphorylase (TYMP, P19971); Soluble calcium-activated nucleotidase 1 (CANT1, Q8WVQ1); Deoxycytidylate deaminase (DCTD, P32321); Deoxyuridine 5'-triphosphate nucleotidohydrolase, mitochondrial (DUT, P33316); Inosine triphosphate pyrophosphatase (ITPA, Q9BY32); Thioredoxin; Thioredoxin disulfide; Dihydropyrimidine dehydrogenase [NADP(+)] (DPYD, Q12882); CTP synthase 1 (CTPS1, P17812); Guanine deaminase (GDA, Q9Y2T3); Thymidylate synthase (TYMS, P04818); Cytidine deaminase (CDA, P32320); Uridine monophosphate synthetase isoform A; Uridine phosphorylase 2 (UPP2, O95045)

Metabolites
3'-AMP; 3-Aminoisobutanoic acid; 5,10-Methylene-THF; 5-Thymidylic acid; Adenosine diphosphate; Adenosine triphosphate; Ammonia; CDP; Carbamoyl phosphate; Carbon dioxide; Cytidine; Cytidine monophosphate; Cytidine triphosphate; Deoxycytidine; Deoxyribose 1-phosphate; Deoxyuridine; Deoxyuridine triphosphate; Dihydrofolic acid; Dihydrothymine; Dihydrouracil; Hydrogen carbonate; L-Dihydroorotic acid; L-Glutamine; NADP; NADPH; Orotic acid; Orotidylic acid; Phosphate; Phosphoribosyl pyrophosphate; Phosphoric acid; Pyrophosphate; Quinone; Ribose 1-phosphate; Thymidine; Thymidine 5'-triphosphate; Thymine; Uracil; Ureidoisobutyric acid; Ureidopropionic acid; Ureidosuccinic acid; Uridine; Uridine 5'-diphosphate; Uridine 5'-monophosphate; Uridine triphosphate; Water; dCDP; dCMP; dCTP; dTDP; dUDP; dUMP; quinol; thioredoxin; thioredoxin disulfide; β-Alanine

Description
A group of heterocyclic aromatic organic compound, pyrimidines are similar in structure to benzene and pyridine and count the nucleic acids cytosine, thymine, and uracil as structural derivatives. The following pathway illustrates a many pyrimidine-associated processes such as nucleotide biosynthesis, degradation, and salvage. This pathway depicts a number of pyrimidine-related processes such as nucleotide biosynthesis, degradation, and salvage. For pyrimidine nucleotide biosynthesis, carbamoyl phosphate derived from the action of carbamoyl phosphate synthetase II (CPS-II) on glutamine and bicarbonate is converted into carbamoyl aspartate by aspartate transcarbamoylase, ATCase. Dihydroorotic acid is subsequently generated by the action of carbamoyl aspartate dehydrogenase on carbamoyl aspartate. Dihydroorotate dehydrogenase then converts dihydroorotic acid to orotic acid. From this point, orotate phosphoribosyltransferase incorporates phosphoribosyl pyrophosphate into (PRPP) to produce orotidine monophosphate. Orotidine-5’-phosphate carboxylase subsequently converts orotidine monophosphate into uridine monophosphate (UMP). UMP is further phosphorylated twice to form UTP; the first instance by uridylate kinase and the second instance by ubiquitous nucleoside diphosphate kinase. UTP moves into the CTP synthesis pathway with the action of CTP synthase which aminates the molecule. The uridine nucleotides are also feedstock for the de novo thymine nucleotides synthesis pathway. DeoxyUMP which is derived from UDP or CDP metabolism is transformed by the action of thymidylate synthase into deoxyTMP of which the methyl group is sourced from N5,N10-methylene THF. THF is subsequently regenerated from DHF via dihydrofolate reductase (DHFR) which is essential for the continuation of thymidylate synthase activity. Serine hydroxymethyl transferase then acts on THF to regenerate N5,N10-THF. Pyrimidine synthesis is a comparatively simpler process than purine synthesis due to a couple of factors; pyrimidine ring structure is assembled as a free base rather being derived from PRPP and there is no branch in the pyrimidine synthesis pathway as opposed to the purine synthesis pathway. For thymidine, the action of thymidine kinase on it (or alternatively deoxyuridine) plays an important role in what is referred to as the salvage pathway to dTTP synthesis. However to form dTMP, the action of thymine phosphorylase and thymidine kinase is required. For deoxycytidine, deoxycytidine kinase is required (deoxycytidine also acts on deoxyadenosine and deoxyguanosine). For uracil, UMP can be formed by the action of uridine phosphorylase and uridine kinase on uracil. Pyrimidine catabolism ultimately results in the formation of the waste products of urea, H2O, and CO2. The product of cytosine breakdown, uracil, can be broken down to N-carbamoyl-β-alanine which can be catabolized into β-alanine. The product of thymine breakdown is β-aminoisobutyrate. The transamination of α-ketoglutarate to glutamate requires both of these breakdown products (β-alanine and β-aminoisobutyrate) to act as amine group donors. The products of this transamination can move through a further reaction that produces malonyl-CoA or methylmalonyl-CoA, a precursor for succinyl-CoA which is used in the Krebs cycle.

References
PMID 1979741, PMID 15890648, PMID 8619816, PMID 16480261, PMID 1446837, PMID 7487077, PMID 22539336, PMID 28742282, PMID 21654728, PMID 17999954